Organism: Rattus norvegicus
Source: miRTarBase
Content: experimentally tested microRNA to target interactions; genes are those of the organism named

Repressed targets with strong evidence (1):
- Sorbs2 (sorbin and SH3 domain containing 2): Flow, Immunofluorescence, Luciferase reporter assay, Next Generation Sequencing (NGS), qRT-PCR, Western blot; PMID 24743145

microRNA: hsa-miR-21-3p
